Pathway figure: ZEB1 serves as an oncogene in acute myeloid leukaemia via regulating the PTEN/PI3K/AKT signalling pathway by combining with P53
Paper: ZEB1 serves as an oncogene in acute myeloid leukaemia via regulating the PTEN/PI3K/AKT signalling pathway by combining with P53. Lanlan Li, et al. J Cell Mol Med. 2021 Jun;25(11):5295-5304. PMC8178252, F6

Caption: A hypothetical working model of the role of ZEB1 in AML proliferation and differentiation
